One subsystem of Published model iMP429_fixed, a genome-scale metabolic model of an organism that the file does not name: 3 reactions and 2 genes.
The model file names no subsystems; reactions are grouped by the subsystem or pathway that their identifiers have in BiGG, VMH, KEGG or MetaCyc, so a group may be only a fragment of its pathway.

reaction | equation | compartment | EC | gene rule | PMID
adenylate kinase Inorganic triphosphate | AMP + Inorganic triphosphate <-> ADP + Diphosphate | cytosol | 2.7.4.3 | stu1913 | -
CTP synthase (NH3) | ATP(4-) + Ammonium + UTP -> ADP + CTP + 2 H+ + phosphate | cytosol | 6.3.4.2 | stu0134 | -
dihydoorotic acid dehydrogenase NAD | (S)-Dihydroorotate + NAD+ <-> H+ + NADH + Orotate | cytosol | - | - | -

Subsystem: Nucleotide Metabolism